Ancistrocladine
KEGG compound C09335

[Properties]
- Formula: C25H29NO4
- Exact mass: 407.2097
- Mol weight: 407.50

[Classification]
- Phytochemical compounds > Alkaloids > Alkaloids derived by amination reactions > Acetate derived alkaloids

[Comment]
- Hamatine (atropisomer) (CAS: 56688-90-5)

[Cross-references]
- CAS: 32221-59-3
- PubChem: 11526
- ChEBI: 2707
- KNApSAcK: C00001803
- NIKKAJI: J412.423E
